Hypothetical scheme of CA action in mammalian cells
Concomitant Nrf2- and ATF4-Activation by Carnosic Acid Cooperatively Induces Expression of Cytoprotective Genes. Junsei Mimura, et al. Int J Mol Sci. 2019 Apr;20(7):1706. PMC6480217, F7

Hypothetical scheme of CA action in mammalian cells. CA activates the Nrf2 pathway only at a low dose (≤20 μM) but activates both Nrf2 and ATF4 pathways at a high-dose (≥50 μM). Induced Nrf2 and ATF4 independently and cooperatively up-regulate CA-inducible gene expression (arrows pointing up) to exhibit physiological effects, such as stress response (bold white arrow). The arrows indicate activation and T-arrows show inhibition.

Text mining of the figure suggests these Homo sapiens genes: AKR1B10, KEAP1, NGF, TXNRD1, EIF2A, ATF4, ASNS, TRIB3
